Organism: Clostridium novyi (strain NT)

Sub-pathway: (S)-dihydroorotate from bicarbonate
Step 2 of 3: Aspartate carbamoyltransferase catalytic subunit, gene pyrB (NT01CX_0395), UniProt A0Q2N5, EC 2.1.3.2
  carbamoyl phosphate + L-aspartate = N-carbamoyl-L-aspartate + phosphate + H(+) [RHEA:20013]
  Evidence for the pathway: by sequence model

Sub-pathway: UMP from orotate
Step 2 of 2: Orotidine 5'-phosphate decarboxylase, gene pyrF (NT01CX_0393), UniProt A0Q2N3, EC 4.1.1.23
  orotidine 5'-phosphate + H(+) = UMP + CO2 [RHEA:11596]
  Evidence for the pathway: by sequence model

Pathway: UMP biosynthesis via de novo pathway (pyrimidine metabolism) in Clostridium novyi (strain NT).
